MNXR130355: reaction in the MetaNetX namespace

Reaction: 5alpha-Dihydrotestosterone-17beta-glucuronide + NADPH = 5alpha-Androstane-3beta-hydroxy,17beta-glucuronide + NADP(+)
Not balanced or not checked.
Compounds:
- 5alpha-Dihydrotestosterone-17beta-glucuronide (MNXM164354; sabiorkM:26320)
- NADPH (MNXM738702; chebi:57783), C21H26N7O17P3, charge -4, SMILES NC(=O)C1=CN([C@@H]2O[C@H](COP(=O)([O-])OP(=O)([O-])OC[C@H]3O[C@@H](N4C=NC5=C4N=CN=C5N)[C@H](OP(=O)([O-])[O-])[C@@H]3O)[C@@H](O)[C@H]2O)C=CC1
- 5alpha-Androstane-3beta-hydroxy,17beta-glucuronide (MNXM166582; sabiorkM:26319)
- NADP(+) (MNXM5; chebi:58349), C21H25N7O17P3, charge -3, SMILES NC(=O)C1=CC=C[N+]([C@@H]2O[C@H](COP(=O)([O-])OP(=O)([O-])OC[C@H]3O[C@@H](N4C=NC5=C4N=CN=C5N)[C@H](OP(=O)([O-])[O-])[C@@H]3O)[C@@H](O)[C@H]2O)=C1
EC numbers: 1.1.1

The same reaction in each source database:
- SABIO-RK 11257: NADPH + 5alpha-Dihydrotestosterone-17beta-glucuronide = NADP+ + 5alpha-Androstane-3beta-hydroxy,17beta-glucuronide
